S-phase entry cyclin-5 (CLB5, UniProt P30283)

Organism: Saccharomyces cerevisiae S288C

Regulation
Phosphorylated protein SIC1 activates (+) S-phase entry cyclin-5
Phosphorylated protein SIC1 inhibits (-) S-phase entry cyclin-5

Function
Required for efficient progression through S phase and possibly for the normal progression through meiosis. Interacts with CDC28.